Relations of Homo sapiens ZNF585B in Comparative Toxicogenomics Database, through Pathway Commons
This database curates links between chemicals and genes. Its gene-to-gene pairs are inferred by rule, often only because both genes are linked to the same chemical, so the cited papers may not show a direct effect.

ZNF585B is affected by CGP 52608 [PMID 28238834]; Resveratrol [PMID 23557933]; avobenzone [PMID 31016361]; benzo[a]pyrene [PMID 27901495]; doxorubicin [PMID 29803840]; fonofos [PMID 22847954]; methotrexate [PMID 24449571]; nickel sulfate [PMID 22714537]; ozone [PMID 35430440]; parathion [PMID 22847954]; propanal [PMID 26079696]; sodium arsenite [PMID 22714537, 34032870]; sunitinib [PMID 31533062]; terbufos [PMID 22847954]; valproic acid [PMID 28001369].
ZNF585B is in a complex with RORA.